Tamoxifen
Macaca fascicularis, Comparative Toxicogenomics Database, MeSH D013629

Tamoxifen results in decreased expression of protein:
- ESR1 (PMID 21411722)

Tamoxifen results in increased expression of protein:
- PGR (PMID 21411722)
